Neuraminidase (gene NA, UniProt Q6DPK1, HMDBP14382)

Organism: Influenza A virus (A/Ck/HK/31.2/2002(H5N1))
EC: 3.2.1.18
Specific function: Catalyzes the removal of terminal sialic acid residues from viral and cellular glycoconjugates. Cleaves off the terminal sialic acids on the glycosylated HA during virus budding to facilitate virus release. Additionally helps virus spread through the circulation by further removing sialic acids from the cell surface. These cleavages prevent self-aggregation and ensure the efficient spread of the progeny virus from cell to cell. Otherwise, infection would be limited to one round of replication. Described as a receptor-destroying enzyme because it cleaves a terminal sialic acid from the cellular receptors. May facilitate viral invasion of the upper airways by cleaving the sialic acid moieties on the mucin of the airway epithelial cells. Likely to plays a role in the budding process through its association with lipid rafts during intracellular transport. May additionally display a raft-association independent effect on budding. Plays a role in the determination of host range restriction on replication and virulence. Sialidase activity in late endosome/lysosome traffic seems to enhance virus replication.
Domains: Neur (PF00064)

Gene Ontology:
Biological process: carbohydrate metabolic process; viral budding from plasma membrane
Cellular component: host cell plasma membrane; integral to membrane; virion membrane
Molecular function: exo-alpha-(2->8)-sialidase activity; exo-alpha-(2->6)-sialidase activity; exo-alpha-(2->3)-sialidase activity; metal ion binding

References:
PMID 15241415